Type: chemical
Organism: Homo sapiens

Targets:
[this chemical] up-regulates the activity of DRD2 by chemical activation. PMID 9057850
[this chemical] up-regulates the activity of DRD3 by chemical activation. PMID 9057850

Regulator: ropinirole
Identifier: CHEBI:8888